Organism: Francisella tularensis subsp. holarctica (strain OSU18)

Sub-pathway: CMP-3-deoxy-D-manno-octulosonate from 3-deoxy-D-manno-octulosonate and CTP
Step 1 of 1: 3-deoxy-manno-octulosonate cytidylyltransferase, gene kdsB (FTH_1361), UniProt Q0BL48, EC 2.7.7.38
  3-deoxy-alpha-D-manno-oct-2-ulosonate + CTP = CMP-3-deoxy-beta-D-manno-octulosonate + diphosphate [RHEA:23448]
  Location: Cytoplasm
  Evidence for the pathway: by sequence model

Pathway: CMP-3-deoxy-D-manno-octulosonate biosynthesis (nucleotide-sugar biosynthesis) in Francisella tularensis subsp. holarctica (strain OSU18).
